Organism: Mesorhizobium japonicum (strain LMG 29417 / CECT 9101 / MAFF 303099) (Mesorhizobium loti (strain MAFF 303099))

Sub-pathway: CoA from (R)-pantothenate
Step 1 of 5: Pantothenate kinase, gene coaA (mlr5019), UniProt Q98CS9, EC 2.7.1.33
  (R)-pantothenate + ATP = (R)-4'-phosphopantothenate + ADP + H(+) [RHEA:16373]
  Location: Cytoplasm
  Evidence for the pathway: by sequence model
Step 4 of 5: Phosphopantetheine adenylyltransferase, gene coaD (mll0730), UniProt Q98M51, EC 2.7.7.3
  (R)-4'-phosphopantetheine + ATP + H(+) = 3'-dephospho-CoA + diphosphate [RHEA:19801]
  Cofactors: Mg(2+)
  Location: Cytoplasm
  Evidence for the pathway: by sequence model
Step 5 of 5: Dephospho-CoA kinase, gene coaE (mlr4493), UniProt Q98DY2, EC 2.7.1.24
  3'-dephospho-CoA + ATP = ADP + CoA + H(+) [RHEA:18245]
  Location: Cytoplasm
  Evidence for the pathway: by sequence model

Pathway: coenzyme A biosynthesis (cofactor biosynthesis) in Mesorhizobium japonicum (strain LMG 29417 / CECT 9101 / MAFF 303099) (Mesorhizobium loti (strain MAFF 303099)).
